One subsystem of Casini2022 - Methanothermobacter marburgensis Marburg (BioModels MODEL2211290003), a genome-scale metabolic model of Methanothermobacter marburgensis str. Marburg: 1 reaction and 2 genes.

reaction | equation | compartment | EC | gene rule | PMID
biosynthesis of homocysteine from aspartate semialdehyde and hydrogen sulfide | L-Aspartate 4-semialdehyde + Hydrogen sulfide + reduced ferredoxin + 3 Intracellular proton, H+_c -> H2O + L-Homocysteine + oxidized ferredoxin | cytosol | - | ISG34_06160 and ISG34_06155 | -

Genes: ISG34_06160, ISG34_06155

Subsystem: Amino Acids (Methionine, Homocysteine)